myrtucommulone A
Homo sapiens, Comparative Toxicogenomics Database, MeSH C455139

Effects on cell and tissue processes:
- myrtucommulone A results in increased cell death, in Dermis, Fibroblasts, Cell Line (PMID 26032814)
